MNXR182683: Glycerol-3-phosphate dehydrogenase

Reaction: benzosemiquinone + sn-glycerol 3-phosphate = hydroquinone + dihydroxyacetone phosphate
Not balanced or not checked.
Compounds:
- benzosemiquinone (MNXM1107635; chebi:17977), C6H5O2, charge 0, SMILES [O]C1=CC=C(O)C=C1
- sn-glycerol 3-phosphate (MNXM66; chebi:57597), C3H7O6P, charge -2, SMILES O=P([O-])([O-])OC[C@H](O)CO
- hydroquinone (MNXM376; chebi:17594), C6H6O2, charge 0, SMILES OC1=CC=C(O)C=C1
- dihydroxyacetone phosphate (MNXM77; chebi:57642), C3H5O6P, charge -2, SMILES O=C(CO)COP(=O)([O-])[O-]
EC numbers: 1.1.5.3 (glycerol-3-phosphate dehydrogenase)

The same reaction in each source database:
- ModelSEED rxn39010 (Glycerol-3-phosphate dehydrogenase; RXN-9927.w.brachyexp.BENZOSEMIQUINONE_HYDROQUINONE): Glycerol-3-phosphate + p-Benzosemiquinone = H+ + Glycerone-phosphate + Quinol
